Measurements of heterotypic associations between cluster of differentiation CD74 and CD44 in human breast cancer-derived cells
Measurements of heterotypic associations between cluster of differentiation CD74 and CD44 in human breast cancer-derived cells. Hussain Al Ssadh, et al. Oncotarget. 2017 Nov 3;8(54):92143-92156. PMC5696170, F7

CD74 is a single-chain type II integral membrane protein monomer; its expression is linked to the biosynthesis of HLA-DR, as shown in the left panel. CD74 associates with HLA-DR and is recycled into clathrin vesicles for peptide editing by HLA-DM. Cell-surface CD74 functions as a ligand for the cytokine MIF, as shown on the right panel. CD74 loaded with MIF interacts with CD44, a cell surface type I glycoprotein expressed on most cell types including cancer cells. Upon interaction CD44 activates the proto-oncogene tyrosine-protein kinase Src signal transduction pathway leading to NF-κB post-transcriptional regulation of genes. The role of CD74 and CD44 interaction in the turnover of these molecules is currently unknown. Acronyms: CD74, cluster of differentiation 74; CD74-ICD, cluster of differentiation 74 cytosolic domain; CD44, cluster of differentiation 44; HLA-DR, human leukocyte antigen-DR; HLA-DM, human leukocyte antigen-DM; MIIC, MHC class II compartment; MIF, macrophage migration inhibitory factor; MAPK/ERK, mitogen-activated protein kinase/extracellular signal-regulated kinase signalling cascade; NF-κB, nuclear factor κB; NF-κB/RelA, RelA subunit of nuclear factor κB; PI3K, phosphatidylinositol 3-kinase; TAFII105, TBP-associated factor.

Text mining of the figure suggests these Homo sapiens genes: CD74, MIF, CD44, RELA
